Pathway: NAD(+) biosynthesis
Organism: Geobacter metallireducens (strain ATCC 53774 / DSM 7210 / GS-15)

Class: Cofactor biosynthesis

Sub-pathway: deamido-NAD(+) from nicotinate D-ribonucleotide
Step 1 of 1: Probable nicotinate-nucleotide adenylyltransferase, gene nadD (Gmet_3200), UniProt Q39QR1, EC 2.7.7.18
  nicotinate beta-D-ribonucleotide + ATP + H(+) = deamido-NAD(+) + diphosphate [RHEA:22860]
  Function: Catalyzes the reversible adenylation of nicotinate mononucleotide (NaMN) to nicotinic acid adenine dinucleotide (NaAD).
  Evidence for the pathway: by sequence model

Sub-pathway: quinolinate from iminoaspartate
Step 1 of 1: Quinolinate synthase, gene nadA (Gmet_3544), UniProt Q39PS5, EC 2.5.1.72
  iminosuccinate + dihydroxyacetone phosphate => quinolinate + phosphate + 2 H2O + H(+) [RHEA:25888]
  Cofactors: [4Fe-4S] cluster
  Location: Cytoplasm
  Evidence for the pathway: by sequence model
